A compound

Properties
* Formula: C71H118N2O17P2
* Exact mass: 1332.7906
* Mol weight: 1333.64

Reactions
* UDP-N-acetyl-D-mannosamine + N-Acetyl-D-glucosaminyldiphosphoundecaprenol <=> UDP + this compound (R05566, EC 2.4.1.187)
* CDP-glycerol + this compound <=> CMP + 4-O-[(2R)-1-Glycerophospho]-N-acetyl-beta-D-mannosaminyl-(1->4)-N-acetyl-alpha-D-glucosaminyl-diphospho-ditrans,octacis-undecaprenol (R11558, EC 2.7.8.44)

Pathways
* Teichoic acid biosynthesis (map00552)

Classification
* Lipids > PR  Prenol lipids > PR03 Polyprenols > PR0303 Bactoprenol diphosphates

The compound described above: N-Acetyl-beta-D-mannosaminyl-1,4-N-acetyl-D-glucosaminyldiphosphoundecaprenol
KEGG compound C04881
Also called: N-Acetyl-beta-D-mannosaminyl-(1->4)-N-acetyl-alpha-D-glucosaminyl-diphospho-ditrans,octacis-undecaprenol

Comment
* Same as: G00177

Cross-references
* PubChem: 7433
* ChEBI: 132875
* J-GLOBAL: J2.760.509E
